Causal activity model. Organism: Mus musculus.

1. activity of Gnat1 [mutant phenotype: PMID 33593858]
   is causally upstream of or within response to light intensity [mutant phenotype: PMID 33593858]
2. activity of Gnat2 [mutant phenotype: PMID 33593858]
   is causally upstream of or within response to light intensity [mutant phenotype: PMID 33593858]

Gene products: Gnat1, Gnat2

Model: Gnat2, Gnat1 mouse PMID:33593858